Pathway figure: Comparison between simulations and MFA experiments
Paper: Predicting internal cell fluxes at sub-optimal growth. André Schultz, et al. BMC Syst Biol. 2015;9:18. PMC4397736, F2
Candidate Homo sapiens genes, from OCR of the figure and alias matching: CS, CIT, MALL

Caption: Comparison between simulations and MFA experiments. Comparison between selected simulated fluxes using molecular weights, thermodynamic penalties, and a combination of the two costs, and Metabolic Flux Analysis (MFA) data. Fluxes are normalized by glucose to glucose-6-phosphate conversion rates. X-axes values are kept constant for all plots. Reaction names are taken from the Ecoli iJR904 model []. Yellow boxes indicate Pentose Phosphate Pathway (PPP), blue indicates glycolysis, green indicates TCA cycle and red indicates other reactions
